Organism: Homo sapiens
Source: CollecTRI2
Regulator class: candidate transcription cofactor
Content: signed links from curated resources and from text mining of abstracts (ExTRI2); counts in brackets are statements of an increase or a decrease

Repressed targets (1):
- TRAM2 (translocation associated membrane protein 2): ExTRI2; PMID 35494016

Targets with no sign in the literature, given a positive sign by the database's default rules (5):
- GPM6A (glycoprotein M6A): ExTRI2; PMID 36506331
- HBB (hemoglobin subunit beta): ExTRI2; PMID 16129689
- METTL3 (methyltransferase 3, N6-adenosine-methyltransferase complex catalytic subunit): ExTRI2; PMID 37842565
- NXF1 (nuclear RNA export factor 1): ExTRI2; PMID 19586903
- XIST (X inactive specific transcript): ExTRI2; PMID 27602518

Regulator: RBM15B (RNA binding motif protein 15B)
